Curated chemical-gene interactions, Comparative Toxicogenomics Database
Organism: Rattus norvegicus

The compound affects the expression of protein:
- Il6, Rela, Sod2, Vegfa (PMID 20876710)

Interactions in context:
- the compound affects the expression of and affects the phosphorylation of NOS3 protein (PMID 20876710)

Compound: salicylsalicylic acid (MeSH C014182)
